# Ras Signaling Pathway (SMP0063784, PW064776)

Organism: Homo sapiens
Category: Protein Pathway / Gene Regulatory; Kinase Signaling; Apoptosis Signaling; Cellular Response

## Description
RAS signalling pathway is one of the main pathways to transduce intracellular signals in response to mitogens to controls cell growth, survival and anti-apoptotic programs. RAS proteins are GTP-binding proteins and must be bound to GTP to be active. Active RAS binds and activates effector enzymes that control cell proliferation, survival and other cell behaviours. RAS interacts directly with the catalytic subunit of PI3K to activate lipid kinases controlling the activity of downstream enzymes. Some of these kinases have anti-apoptotic activity, playing an important role in the survival signal of RAS. PI3K is also involved in the regulation of the actin cytoskeleton and transcription factor pathways. RAS also effects exchange factors causing inhibition of transcription factors from FoxO family, part of promoting cell cycle arrest and apoptosis. Normal function of these proteins require post-transcriptional modification. Pathway mutations in activation may result in human tumours.

## Proteins
Phosphatidylinositol-4,5-bisphosphate 3-kinase catalytic subunit alpha isoform (PIK3CA, P42336); Akt; Cell division control protein 42 homolog (CDC42, P60953); Bcl2-associated agonist of cell death (BAD, Q92934); ETS domain-containing protein Elk-1 (ELK1, P19419); Cytochrome c (CYCS, P99999); Dual specificity mitogen-activated protein kinase kinase 1 (MAP2K1, Q02750); Mitogen-activated protein kinase 3 (MAPK3, P27361); Inhibitor of nuclear factor kappa-B kinase subunit alpha (CHUK, O15111); RAS like proto-oncogene A (RALA, P11233); Ral guanine nucleotide dissociation stimulator (RALGDS, Q12967); RAC-alpha serine/threonine-protein kinase (AKT1, P31749); Ras-related C3 botulinum toxin substrate 1 (RAC1, P63000); Apoptotic protease-activating factor 1 (APAF1, O14727); Mothers against decapentaplegic homolog 3 (SMAD3, P84022); Bcl-2-like protein 1 (BCL2L1, Q07817); Phospholipase D1 (PLD1, Q13393); Forkhead box protein O4 (FOXO4, P98177); RAF proto-oncogene serine/threonine-protein kinase (RAF1, P04049); Guanine nucleotide exchange factor VAV3 (VAV3, Q9UKW4); RalA-binding protein 1 (RALBP1, Q15311); PI3K; NF-κB; GTPase HRas (HRAS, P01112); Transforming protein RhoA (RHOA, P61586); Caspase-9 (CASP9, P55211); Mothers against decapentaplegic homolog 4 (SMAD4, Q13485)

## Metabolites
PC; PIP2; PIP3; Phosphatidic Acid

## Steps
1. PIP2 => PIP3; catalyst: Phosphatidylinositol-4,5-bisphosphate 3-kinase catalytic subunit alpha isoform (PIK3CA); in Cytoplasm
2. PC => Phosphatidic Acid; in Cytoplasm

## Regulation
Bcl2-associated agonist of cell death (BAD) inhibits (-) Bcl-2-like protein 1 (BCL2L1)
Akt inhibits (-) Bcl2-associated agonist of cell death (BAD)
GTPase HRas (HRAS) activates (+) PI3K
GTPase HRas (HRAS) activates (+) Ral guanine nucleotide dissociation stimulator (RALGDS)
Ras-related protein Ral-A activates (+) RalA-binding protein 1 (RALBP1)
Ral guanine nucleotide dissociation stimulator (RALGDS) activates (+) Ras-related protein Ral-A
RalA-binding protein 1 (RALBP1) activates (+) Ras-related C3 botulinum toxin substrate 1 (RAC1)
RalA-binding protein 1 (RALBP1) inhibits (-) Cell division control protein 42 homolog (CDC42)
PIP3 activates (+) Guanine nucleotide exchange factor VAV3 (VAV3)
PIP3 activates (+) akt murine thymoma viral oncogene homolog 1
akt murine thymoma viral oncogene homolog 1 inhibits (-) Apoptosome-procaspase 9 complex (CYCS, APAF1, CASP9)
akt murine thymoma viral oncogene homolog 1 inhibits (-) SMAD3-SMAD4-FOXO4 complex (SMAD3, SMAD4, FOXO4)
akt murine thymoma viral oncogene homolog 1 activates (+) Inhibitor of nuclear factor kappa-B kinase subunit alpha (CHUK)
Transforming protein RhoA (RHOA) activates (+) Phospholipase D1 (PLD1)
Guanine nucleotide exchange factor VAV3 (VAV3) activates (+) Ras-related C3 botulinum toxin substrate 1 (RAC1)
Ras-related protein Ral-A activates (+) Phospholipase D1 (PLD1)
Ras-related C3 botulinum toxin substrate 1 (RAC1) activates (+) NF-κB
Active Dual specificity mitogen-activated protein kinase kinase 1 (MAP2K1) activates (+) Mitogen-activated protein kinase 3 (MAPK3)
RAF proto-oncogene serine/threonine-protein kinase (RAF1) activates (+) Active Dual specificity mitogen-activated protein kinase kinase 1 (MAP2K1)
Mitogen-activated protein kinase 3 (MAPK3) activates (+) ETS domain-containing protein Elk-1 (ELK1)

## Linked pathways
Caspase Cascade Pathway; ERK 1/2 pathway

## References
PMID 12509763, PMID 29924299, PMID 7713498, PMID 29446767, PMID 15520168, PMID 6298635, PMID 6844927, PMID 6087347, PMID 9365783, PMID 14702039